Organism: Arabidopsis thaliana

Receptors in cell-cell communication lists:
- ABCG40 (ABC transporter G family member 40): listed by PlantPhoneDB; from interactome2.0
- AT1G11820: listed by PlantPhoneDB; from STRING

Ligand: XTH2
Protein name: Xyloglucan endotransglucosylase/hydrolase protein 2